Phenylpropanoid Derivative Biosynthesis (MetaCyc pathway class)

ModelSEED biochemistry holds 996 reactions in this class.

Broader classes: Secondary Metabolite Biosynthesis

Narrower classes: Anthocyanin Biosynthesis; Aurone Biosynthesis; Chalcone Biosynthesis; Cinnamate Biosynthesis; Coumarin Biosynthesis; Coumarin Phytoalexin Biosynthesis; Ellagitannin Biosynthesis; Flavanone Biosynthesis; Flavone Biosynthesis; Flavonoid Biosynthesis; Flavonoid Phytoalexin Biosynthesis; Flavonol Biosynthesis; Gallotannin Biosynthesis; Hydrolyzable Tannin Biosynthesis; Isoflavonoid Biosynthesis; Isoflavonoid Phytoalexin Biosynthesis; Leucoanthocyanidin (flavan-3,4-diols) Biosynthesis; Lignan Biosynthesis; Lignin Biosynthesis; Norlignan Biosynthesis; Prenylflavonoid Biosynthesis; Proanthocyanidin Biosynthesis; Quinone Secondary Metabolite Biosynthesis; Rosmarinate Biosynthesis; Rotenoid Biosynthesis; Stilbene Biosynthesis; Stilbene Phytoalexin Biosynthesis; Vanillin Biosynthesis; Yatein Biosynthesis

Pathways whose reactions all fall in this class (208):
- (+)-pisatin biosynthesis (8 reactions)
- (+)-secoisolariciresinol diglucoside biosynthesis (2 reactions)
- (-)-4'-demethyl-epipodophyllotoxin biosynthesis (3 reactions)
- (-)-glycinol biosynthesis (8 reactions)
- (-)-maackiain biosynthesis (12 reactions)
- (-)-medicarpin biosynthesis (5 reactions)
- 2,3-cis-flavanols biosynthesis (6 reactions)
- 2,3-trans-flavanols biosynthesis (3 reactions)
- 2-O-acetyl-3-O-trans-coutarate biosynthesis (2 reactions)
- 3-amino-4,7-dihydroxy-coumarin biosynthesis (5 reactions)
- 4-hydroxyphenylpyruvate biosynthesis (1 reactions)
- 6'-deoxychalcone metabolism (6 reactions)
- 6,7,4'-trihydroxyisoflavone biosynthesis (5 reactions)
- 6-gingerol biosynthesis (1 reactions)
- 6-methoxymellein biosynthesis (3 reactions)
- 6-methoxypodophyllotoxin biosynthesis (6 reactions)
- acacetin biosynthesis (1 reactions)
- acylated cyanidin galactoside biosynthesis (6 reactions)
- afrormosin conjugates interconversion (5 reactions)
- alizarin biosynthesis (2 reactions)
- anthocyanidin 3-malylglucoside biosynthesis (acyl-glucose dependent) (3 reactions)
- anthocyanidin acylglucoside and acylsambubioside biosynthesis (10 reactions)
- anthocyanidin modification (Arabidopsis) (10 reactions)
- anthocyanidin sambubioside biosynthesis (5 reactions)
- anthocyanidin sophoroside metabolism (6 reactions)
- anthocyanin biosynthesis (4 reactions)
- anthocyanin biosynthesis (delphinidin 3-O-glucoside) (3 reactions)
- anthocyanin biosynthesis (pelargonidin 3-O-glucoside) (5 reactions)
- apigenin glycosides biosynthesis (6 reactions)
- apigeninidin 5-O-glucoside biosynthesis (3 reactions)
- arabidopyrone biosynthesis (11 reactions)
- arctigenin and isoarctigenin biosynthesis (2 reactions)
- asterrate biosynthesis (3 reactions)
- atromentin biosynthesis (2 reactions)
- aurone biosynthesis (17 reactions)
- baicalein metabolism (6 reactions)
- benzoyl-β-D-glucopyranose biosynthesis (2 reactions)
- biochanin A conjugates interconversion (7 reactions)
- caffeoylglucarate biosynthesis (3 reactions)
- calycosin 7-O-glucoside biosynthesis (1 reactions)
- chalcone 2'-O-glucoside biosynthesis (3 reactions)
- chlorogenic acid biosynthesis I (10 reactions)
- chlorogenic acid biosynthesis II (7 reactions)
- chrysin biosynthesis (1 reactions)
- chrysoeriol biosynthesis (1 reactions)
- chrysophanol biosynthesis (1 reactions)
- cichoriin interconversion (2 reactions)
- cinnamate esters biosynthesis (2 reactions)
- coniferin metabolism (4 reactions)
- coniferyl alcohol 9-methyl ester biosynthesis (1 reactions)
- cornusiin E biosynthesis (4 reactions)
- coumarin biosynthesis (via 2-coumarate) (7 reactions)
- coumarin metabolism (to melilotic acid) (3 reactions)
- coumarins biosynthesis (engineered) (12 reactions)
- coumestrol biosynthesis (8 reactions)
- curcumin glucoside biosynthesis (14 reactions)
- cyanidin 3,7-diglucoside polyacylation biosynthesis (3 reactions)
- cyanidin diglucoside biosynthesis (acyl-glucose dependent) (8 reactions)
- cyanidin dimalonylglucoside biosynthesis (2 reactions)
- daidzein conjugates interconversion (7 reactions)
- dalcochinin biosynthesis (3 reactions)
- dalpatein and dalnigrein biosynthesis (4 reactions)
- daphnetin modification (4 reactions)
- daphnin interconversion (3 reactions)
- delphinidin diglucoside biosynthesis (acyl-glucose dependent) (3 reactions)
- dihydroconiferyl alcohol biosynthesis (2 reactions)
- diphyllin biosynthesis (2 reactions)
- echinatin biosynthesis (7 reactions)
- epoxypseudoisoeugenol-2-methylbutanoate biosynthesis (6 reactions)
- eriodictyol C-glucosylation (4 reactions)
- esculetin biosynthesis (2 reactions)
- esculetin modification (7 reactions)
- eugenol and isoeugenol biosynthesis (3 reactions)
- eupatolitin 3-O-glucoside biosynthesis (12 reactions)
- ferulate and sinapate biosynthesis (7 reactions)
- flavonoid biosynthesis (7 reactions)
- flavonoid biosynthesis (in equisetum) (16 reactions)
- flavonoid di-C-glucosylation (21 reactions)
- flavonol acylglucoside biosynthesis I-kaempferol derivatives (10 reactions)
- flavonol acylglucoside biosynthesis II-isorhamnetin derivatives (7 reactions)
- flavonol acylglucoside biosynthesis III-quercetin derivatives (8 reactions)
- flavonol biosynthesis (11 reactions)
- formononetin biosynthesis (4 reactions)
- formononetin conjugates interconversion (7 reactions)
- free phenylpropanoid acid biosynthesis (6 reactions)
- gallotannin biosynthesis (14 reactions)
- galloylated catechin biosynthesis (5 reactions)
- genistein conjugates interconversion (7 reactions)
- genistin gentiobioside biosynthesis (1 reactions)
- gentiodelphin biosynthesis (9 reactions)
- geodin biosynthesis (5 reactions)
- glyceollin biosynthesis (8 reactions)
- gossypetin metabolism (3 reactions)
- hesperitin glycoside biosynthesis (5 reactions)
- hinokinin biosynthesis (2 reactions)
- hinokiresinol biosynthesis (4 reactions)
- hispidol and hispidol 4'-O-β-D-glucoside biosynthesis (14 reactions)
- hydroxycinnamate sugar acid ester biosynthesis (3 reactions)
- hypericin biosynthesis (5 reactions)
- isoflavonoid biosynthesis I (6 reactions)
- isoflavonoid biosynthesis II (15 reactions)
- isovitexin glycosides biosynthesis (12 reactions)
- juglone biosynthesis (4 reactions)
- justicidin B biosynthesis (11 reactions)
- kaempferide triglycoside biosynthesis (5 reactions)
- kaempferol diglycoside biosynthesis (pollen-specific) (3 reactions)
- kaempferol gentiobioside biosynthesis (4 reactions)
- kaempferol glycoside biosynthesis (Arabidopsis) (20 reactions)
- kaempferol triglucoside biosynthesis (8 reactions)
- kievitone biosynthesis (4 reactions)
- lawsone biosynthesis (1 reactions)
- leucodelphinidin biosynthesis (7 reactions)
- leucopelargonidin and leucocyanidin biosynthesis (5 reactions)
- linear furanocoumarin biosynthesis (7 reactions)
- luteolin biosynthesis (10 reactions)
- luteolin glycosides biosynthesis (4 reactions)
- luteolin triglucuronide biosynthesis (3 reactions)
- luteolinidin 5-O-glucoside biosynthesis (3 reactions)
- maackiain conjugates interconversion (7 reactions)
- matairesinol biosynthesis (11 reactions)
- maysin biosynthesis (4 reactions)
- medicarpin conjugates interconversion (7 reactions)
- methylquercetin biosynthesis (2 reactions)
- monolignol glucosides biosynthesis (8 reactions)
- myricetin gentiobioside biosynthesis (2 reactions)
- naringenin biosynthesis (engineered) (6 reactions)
- naringenin C-glucosylation (9 reactions)
- naringenin glycoside biosynthesis (4 reactions)
- nevadensin biosynthesis (5 reactions)
- pelargonidin conjugates biosynthesis (8 reactions)
- pelargonidin diglucoside biosynthesis (acyl-glucose dependent) (3 reactions)
- pentagalloylglucose biosynthesis (11 reactions)
- phaseollin biosynthesis (2 reactions)
- phenylethanol biosynthesis (5 reactions)
- phenylpropanoid biosynthesis (19 reactions)
- phenylpropanoid biosynthesis, initial reactions (3 reactions)
- phenylpropanoids methylation (ice plant) (10 reactions)
- phloridzin biosynthesis (5 reactions)
- pinobanksin biosynthesis (4 reactions)
- pinocembrin C-glucosylation (5 reactions)
- pinosylvin metabolism (3 reactions)
- podophyllotoxin glucosides metabolism (5 reactions)
- polymethylated kaempferol biosynthesis (5 reactions)
- polymethylated myricetin biosynthesis (tomato) (18 reactions)
- polymethylated quercetin biosynthesis (9 reactions)
- polymethylated quercetin glucoside biosynthesis I-quercetin series (Chrysosplenium) (9 reactions)
- polymethylated quercetin glucoside biosynthesis II-quercetagetin series (Chrysosplenium) (16 reactions)
- ponciretin biosynthesis (2 reactions)
- proanthocyanidins biosynthesis from flavanols (13 reactions)
- pterostilbene biosynthesis (2 reactions)
- quercetin diglycoside biosynthesis (pollen-specific) (2 reactions)
- quercetin gentiotetraside biosynthesis (5 reactions)
- quercetin glucoside biosynthesis (Allium) (12 reactions)
- quercetin glycoside biosynthesis (Arabidopsis) (18 reactions)
- quercetin sulfate biosynthesis (10 reactions)
- quercetin triglucoside biosynthesis (4 reactions)
- resveratrol biosynthesis (4 reactions)
- rose anthocyanin biosynthesis I (via cyanidin 5-O-β-D-glucoside) (4 reactions)
- rose anthocyanin biosynthesis II (via cyanidin 3-O-β-D-glucoside) (4 reactions)
- rosmarinic acid biosynthesis I (17 reactions)
- rosmarinic acid biosynthesis II (6 reactions)
- rot-2'-enonate biosynthesis (8 reactions)
- rotenoid biosynthesis I (10 reactions)
- rotenoid biosynthesis II (6 reactions)
- rutin biosynthesis (4 reactions)
- sakuranetin biosynthesis (1 reactions)
- salvianin biosynthesis (8 reactions)
- salvigenin biosynthesis (10 reactions)
- scopoletin biosynthesis (3 reactions)
- sesamin biosynthesis (14 reactions)
- sesaminol glucoside biosynthesis (5 reactions)
- shikonin biosynthesis (6 reactions)
- shisonin biosynthesis (7 reactions)
- sinapate ester biosynthesis (9 reactions)
- sophoraflavanone G biosynthesis (6 reactions)
- sorgoleone biosynthesis (12 reactions)
- superpathway of anthocyanin biosynthesis (from cyanidin and cyanidin 3-O-glucoside) (15 reactions)
- superpathway of anthocyanin biosynthesis (from delphinidin 3-O-glucoside) (16 reactions)
- superpathway of anthocyanin biosynthesis (from pelargonidin 3-O-glucoside) (15 reactions)
- superpathway of flavones and derivatives biosynthesis (66 reactions)
- superpathway of formononetin derivative biosynthesis (24 reactions)
- superpathway of hydrolyzable tannin biosynthesis (29 reactions)
- superpathway of isoflavonoids (via naringenin) (26 reactions)
- superpathway of polymethylated quercetin/quercetagetin glucoside biosynthesis (Chrysosplenium) (25 reactions)
- superpathway of pterocarpan biosynthesis (via daidzein) (19 reactions)
- superpathway of pterocarpan biosynthesis (via formononetin) (27 reactions)
- superpathway of rosmarinic acid biosynthesis (23 reactions)
- superpathway of scopolin and esculin biosynthesis (17 reactions)
- syringetin biosynthesis (6 reactions)
- t-anethole biosynthesis (2 reactions)
- ternatin C3 biosynthesis (1 reactions)
- ternatin C5 biosynthesis (5 reactions)
- terrequinone A biosynthesis (7 reactions)
- trans-cinnamoyl-CoA biosynthesis (2 reactions)
- tricetin methylation (2 reactions)
- tricin biosynthesis (6 reactions)
- umbelliferone biosynthesis (3 reactions)
- vanillin biosynthesis I (4 reactions)
- vestitol and sativan biosynthesis (2 reactions)
- violdelphin biosynthesis (5 reactions)
- vitexin and derivatives biosynthesis (8 reactions)
- volatile cinnamoic ester biosynthesis (4 reactions)
- volatile esters biosynthesis (during fruit ripening) (7 reactions)
- wighteone and luteone biosynthesis (7 reactions)
- wogonin metabolism (3 reactions)
- xanthohumol biosynthesis (6 reactions)
- yatein biosynthesis I (4 reactions)
- yatein biosynthesis II (4 reactions)